GOLGA2P10 (Homo sapiens): relations recorded in Comparative Toxicogenomics Database

GOLGA2P10 is affected by 17beta-hydroxy-5alpha-androstan-3-one [PMID 29581250]; 2,3,7,8-tetrachlorodibenzodioxine [PMID 29704546]; CH-223191 [PMID 29704546]; acrylamide [PMID 32763439]; atrazine [PMID 22378314]; benzo[a]pyrene [PMID 27901495]; dexamethasone [PMID 25047013]; sunitinib [PMID 31533062].